Irani2015 - Genome-scale metabolic model of P.pastoris N-glycosylation (BioModels BIOMD0000001096): Ubiquinone and other terpenoid-quinone biosynthesis
Organism: Komagataella pastoris
9 reactions and 8 genes.

1. Coq2
   all-trans-Hexaprenyl diphosphate_C30H52O7P2 + 4-Hydroxybenzoate_C7H6O3 => Diphosphate_H4O7P2 + 3-Hexaprenyl-4-hydroxybenzoate_C37H54O3  (mitochondrion)
   Genes: PAS_chr3_0291

2. Enzyme not yet characterized
   Oxygen_O2 + 3-Hexaprenyl-4-hydroxybenzoate_C37H54O3 => 3-Hexaprenyl-4,5-dihydroxybenzoate_C37H54O4  (mitochondrion)

3. Coq3
   S-Adenosyl-L-methionine_C15H22N6O5S + 3-Hexaprenyl-4,5-dihydroxybenzoate_C37H54O4 => H+_H + S-Adenosyl-L-homocysteine_C14H20N6O5S + 3-Hexaprenyl-4-hydroxy-5-methoxybenzoate_C38H56O4  (mitochondrion)
   Genes: PAS_chr3_0169

4. 3-Hexaprenyl-4-hydroxy-5-methoxybenzoate
   3-Hexaprenyl-4-hydroxy-5-methoxybenzoate_C38H56O4 => CO2_CO2 + 2-Hexaprenyl-6-methoxyphenol_C37H56O2  (mitochondrion)

5. Coq5
   Oxygen_O2 + 2-Hexaprenyl-6-methoxyphenol_C37H56O2 => H2O_H2O + 2-Hexaprenyl-6-methoxy-1,4-benzoquinone_C37H54O3  (mitochondrion)

6. ubiquinone/menaquinone biosynthesis methyltransferase
   S-Adenosyl-L-methionine_C15H22N6O5S + 2-Hexaprenyl-6-methoxy-1,4-benzoquinone_C37H54O3 => S-Adenosyl-L-homocysteine_C14H20N6O5S + 2-Hexaprenyl-3-methyl-6-methoxy-1,4-benzoquinone_C38H56O3  (mitochondrion)
   Genes: (PAS_chr2-1_0615) or (PAS_chr2-1_0763) or (PAS_chr1-1_0169)

7. Coq7
   H+_H + Oxygen_O2 + NADPH_C21H30N7O17P3 + 2-Hexaprenyl-3-methyl-6-methoxy-1,4-benzoquinone_C38H56O3 => H2O_H2O + NADP+_C21H28N7O17P3 + 2-Hexaprenyl-3-methyl-5-hydroxy-6-methoxy-1,4-benzoquinone_C38H56O4  (mitochondrion)
   Genes: (PAS_chr1-1_0169) or (PAS_chr2-2_0303)

8. S-adenosyl-L-methionine:2-hexaprenyl-3-methyl-5-hydroxy-6-methoxy-
   S-Adenosyl-L-methionine_C15H22N6O5S + 2-Hexaprenyl-3-methyl-5-hydroxy-6-methoxy-1,4-benzoquinone_C38H56O4 => Ubiquinone_C14H18O4(C5H8)n + S-Adenosyl-L-homocysteine_C14H20N6O5S  (mitochondrion)
   Genes: PAS_chr3_0169

9. chorismate pyruvate-lyase (4-hydroxybenzoate-forming)
   Chorismate_C10H10O6 => Pyruvate_C3H4O3 + 4-Hydroxybenzoate_C7H6O3  (cytosol)
   Genes: (PAS_chr2-2_0075) or (PAS_chr3_0962)

Genes: PAS_chr1-1_0169, PAS_chr2-2_0303, PAS_chr2-1_0615, PAS_chr2-1_0763, PAS_chr3_0169, PAS_chr3_0291, PAS_chr2-2_0075, PAS_chr3_0962